# Ragulator-AXIN/LKB1-AMPK complex

Organism: Mus musculus
Source: CORUM
Cell line: Mouse Embryonic Fibroblasts (MEFs)
Purification: coimmunoprecipitation
Reference: PMID 25002183

Glucose starvation induces Ragulator-AXIN/LKB1- AMPK complex formation on the late endosome. Since the authors did not specify AMPK, we used isoforms Prkaa1, Prkab1 and Prkag1.

Subunits (10):
- Axin1 (axin 1): Axin-1
- Lamtor1 (late endosomal/lysosomal adaptor, MAPK and MTOR activator 1): Ragulator complex protein LAMTOR1
- Lamtor2 (late endosomal/lysosomal adaptor, MAPK and MTOR activator 2): Ragulator complex protein LAMTOR2
- Lamtor3 (late endosomal/lysosomal adaptor, MAPK and MTOR activator 3): Ragulator complex protein LAMTOR3
- Lamtor4 (late endosomal/lysosomal adaptor, MAPK and MTOR activator 4): Ragulator complex protein LAMTOR4
- Lamtor5 (late endosomal/lysosomal adaptor, MAPK and MTOR activator 5): Ragulator complex protein LAMTOR5
- Prkaa1 (protein kinase, AMP-activated, alpha 1 catalytic subunit): 5'-AMP-activated protein kinase catalytic subunit alpha-1
- Prkab1 (protein kinase, AMP-activated, beta 1 non-catalytic subunit): 5'-AMP-activated protein kinase subunit beta-1
- Prkag1 (protein kinase, AMP-activated, gamma 1 non-catalytic subunit): 5'-AMP-activated protein kinase subunit gamma-1
- Stk11 (serine/threonine kinase 11): Serine/threonine-protein kinase STK11

Functions: cellular response to glucose starvation; late endosome
